How the plakin family affects cell migration and EMT of digestive tumor cells
The plakin family: Potential therapeutic targets for digestive system tumors. Changwei Huang, et al. J Transl Int Med. 2025 Jul 30;13(5). PMC12569584, F3

Schematic representation of how the plakin family affects cell migration and EMT of digestive tumor cells. The plakin family is involved in the cytoskeleton and intercellular interconnections and affects tumor cell migration and EMT through signal transduction pathways. The activation and inhibition of different proteins are indicated by solid arrows and solid double lines, respectively. Dashed arrows indicate the translocation of proteins. P: phosphorylation; β: β-catenin; DSP: Desmoplakin

Text mining of the figure suggests these Homo sapiens genes: LRP6, XBP1, DSP, MACF1, NRCAM
